# homospermidine:oxygen oxidase (deaminating, cyclizing)
KEGG reaction R13141

## Equation
sym-Homospermidine + 2 Oxygen + H2O <=> 1-Formylpyrrolizidine + 2 Hydrogen peroxide + 2 Ammonia

## Compounds
- H2O (C00001, H2O)
- Oxygen (C00007, O2)
- Ammonia (C00014, NH3)
- Hydrogen peroxide (C00027, H2O2)
- sym-Homospermidine (C06366, C8H21N3)
- 1-Formylpyrrolizidine (C22648, C8H13NO)

## Enzymes
- homospermidine oxidase (EC 1.4.3.27)

## Comment
- three-step reaction (see R13138+R13139+R13140)

## Cross-references
- RHEA: 77910
